loganate,[reduced NADPH---hemoprotein reductase]:oxygen oxidoreductase (ring-cleaving)
KEGG reaction R05833

## Equation
Loganate + [Reduced NADPH---hemoprotein reductase] + Oxygen <=> Secologanate + [Oxidized NADPH---hemoprotein reductase] + 2 H2O

## Compounds
* H2O (C00001, H2O)
* Oxygen (C00007, O2)
* Loganate (C01512, C16H24O10)
* Secologanate (C01957, C16H22O10)
* [Reduced NADPH---hemoprotein reductase] (C03024)
* [Oxidized NADPH---hemoprotein reductase] (C03161)

## Substrate-product pairs
* Loganate / Secologanate (RC00954)

## Pathways
* Monoterpenoid biosynthesis (map00902)
* Biosynthesis of secondary metabolites (map01110)

## Enzymes
* secologanin synthase (EC 1.14.19.62)

## Orthologs
* secologanin synthase (CYP72A1, K13400)
